ASXL2 (Homo sapiens): relations recorded in Comparative Toxicogenomics Database
Pathway Commons computed the links between genes from records about chemicals. Many just mean that two genes share a chemical or a treatment in the cited papers.

ASXL2 has its expression controlled by INS [PMID 28628672]; NOG [PMID 27188386].
ASXL2 is affected by (+)-catechin [PMID 24763279]; 1-Hydroxypyrene [PMID 21854004]; 2-methylcholine [PMID 21179406]; 3-isobutyl-1-methyl-7H-xanthine [PMID 28628672]; Arsenic Trioxide [PMID 20458559]; CGP 52608 [PMID 28238834]; FR900359 [PMID 37730182]; Lactic Acid [PMID 30851411]; Selenium [PMID 19244175]; Silver [PMID 26014281]; aflatoxin B1 [PMID 27153756]; aristolochic acid A [PMID 33212167]; atrazine [PMID 22378314]; benzo[a]pyrene [PMID 30453624]; benzo[a]pyrene diol epoxide I [PMID 19150397, 20018196, 26238291]; benzo[e]pyrene [PMID 30157460]; bisphenol F [PMID 28628672]; cadmium atom [PMID 35301059]; caffeine [PMID 35688186]; cisplatin [PMID 27594783]; copper(II) sulfate [PMID 19549813]; dexamethasone [PMID 28628672]; dicrotophos [PMID 28302478]; dorsomorphin [PMID 27188386]; gold molecular entity [PMID 34973136].
ASXL2 is affected by hexadecanoic acid [PMID 28073184]; indometacin [PMID 28628672]; methapyrilene [PMID 30157460]; methyl methanesulfonate [PMID 23649840]; ozone [PMID 35430440]; trichostatin A [PMID 24935251]; valproic acid [PMID 23179753, 26272509, 27188386].
ASXL2 is in a complex with RORA.